Compound: Isopentenyldehydrorhodopin
KEGG compound C22059

Properties
Formula: C45H64O
Exact mass: 620.4957
Mol weight: 620.99

Reactions
Dimethylallyl diphosphate + Isopentenyldehydrorhodopin + H2O <=> Dihydrobisanhydrobacterioruberin + Diphosphate (R12286, EC 2.5.1.150)
Dihydroisopentenyldehydrorhodopin + Acceptor <=> Isopentenyldehydrorhodopin + Reduced acceptor (R12708, EC 1.3.99.37)

Pathways
Carotenoid biosynthesis (map00906)
Metabolic pathways (map01100)
Biosynthesis of secondary metabolites (map01110)

Modules
Bacterioruberin biosynthesis, archaea, lycopene => bacterioruberin (M01041)

Cross-references
PubChem: 384585119
